Relations of Homo sapiens MAP7D3 in Comparative Toxicogenomics Database, through Pathway Commons
Gene-to-gene relations here were derived automatically, often by joining two papers through a shared chemical. They need not mean that one gene acts on the other.

MAP7D3 is affected by 17beta-estradiol [PMID 31614463]; FR900359 [PMID 37730182]; N(alpha)-methyl-L-tryptophan [PMID 31054353]; Resveratrol [PMID 23557933]; all-trans-retinoic acid [PMID 33167477]; aristolochic acid A [PMID 33212167]; benzo[a]pyrene [PMID 27901495]; cisplatin [PMID 27392435]; disodium selenite [PMID 18175754]; fragrance [PMID 24768652]; lead(0) [PMID 19921347]; methyl methanesulfonate [PMID 23649840]; paracetamol [PMID 26690555]; potassium chromate [PMID 22714537]; silicon dioxide [PMID 25895662]; sodium arsenite [PMID 33939924]; sunitinib [PMID 31533062]; valproic acid [PMID 29154799]; zoledronic acid [PMID 20977926].
MAP7D3 is in a complex with CAPRIN1.